Regulation of erythrocyte differentiation enabled by zgc114188 and slc4a1a Drer
GO-CAM causal activity model. Organism: Danio rerio.

Activities:
1. activity of zgc:114188 [mutant phenotype: PMID 40015014]
   is causally upstream of or within regulation of erythrocyte differentiation [mutant phenotype: PMID 40015014]

2. activity of slc4a1a [mutant phenotype: PMID 40015014]
   is causally upstream of or within regulation of erythrocyte differentiation [mutant phenotype: PMID 40015014]

Gene products: slc4a1a, zgc:114188